SMARCD3 (Homo sapiens): relations recorded in PhosphoSitePlus

SMARCD3 has its phosphorylation controlled by PRKCZ [PMID 23219531].